# armadillo-like helical domain-containing protein 3
KEGG ortholog K29259
Symbol: ARMH3
